Reaction: 3-O-[N-acetyl-beta-D-glucosaminyl-(1->3)-N-acetyl-alpha-D-galactosaminyl]-L-seryl-[protein] (MNXM1090348) + UDP-N-acetyl-alpha-D-glucosamine (MNXM1104529) = 3-O-[N-acetyl-beta-D-glucosaminyl-(1->3)-[N-acetyl-beta-D-glucosaminyl-(1->6)]-N-acetyl-alpha-D-galactosaminyl]-L-seryl-[protein] (MNXM1090882) + UDP (MNXM1102128)
Not balanced or not checked.
Compounds:
- 3-O-[N-acetyl-beta-D-glucosaminyl-(1->3)-N-acetyl-alpha-D-galactosaminyl]-L-seryl-[protein] (MNXM1090348; rheaG:11691)
- UDP-N-acetyl-alpha-D-glucosamine (MNXM1104529; chebi:57705), C17H25N3O17P2, charge -2, SMILES CC(=O)N[C@H]1[C@@H](OP(=O)([O-])OP(=O)([O-])OC[C@H]2O[C@@H](N3C=CC(=O)NC3=O)[C@H](O)[C@@H]2O)O[C@H](CO)[C@@H](O)[C@@H]1O
- 3-O-[N-acetyl-beta-D-glucosaminyl-(1->3)-[N-acetyl-beta-D-glucosaminyl-(1->6)]-N-acetyl-alpha-D-galactosaminyl]-L-seryl-[protein] (MNXM1090882; rheaG:14412)
- UDP (MNXM1102128; chebi:58223), C9H11N2O12P2, charge -3, SMILES O=C1C=CN([C@@H]2O[C@H](COP(=O)([O-])OP(=O)([O-])[O-])[C@@H](O)[C@H]2O)C(=O)N1

The same reaction in each source database:
- Rhea: 3-O-[N-acetyl-beta-D-glucosaminyl-(1->3)-N-acetyl-alpha-D-galactosaminyl]-L-seryl-[protein] + UDP-N-acetyl-alpha-D-glucosamine = 3-O-[N-acetyl-beta-D-glucosaminyl-(1->3)-[N-acetyl-beta-D-glucosaminyl-(1->6)]-N-acetyl-alpha-D-galactosaminyl]-L-seryl-[protein] + UDP + H(+)

Names: acetylgalactosaminyl-O-glycosyl-glycoprotein beta-1,6-N-acetylglucosaminyltransferase
EC numbers: 2.4.1.148 (acetylgalactosaminyl-O-glycosyl-glycoprotein beta-1,6-N-acetylglucosaminyltransferase)
Source identifiers: Rhea 56188
MetaNetX MNXR170659
